Compound: 3-Octanone
KEGG compound C17145
Also called: Octan-3-one

Properties
* Formula: C8H16O
* Exact mass: 128.1201
* Mol weight: 128.21

Classification
* Lipids > FA  Fatty acyls > FA12 Oxygenated hydrocarbons

Cross-references
* CAS: 106-68-3
* PubChem: 96023597
* ChEBI: 80946
* LIPIDMAPS: LMFA12000055
* KNApSAcK: C00034765
* J-GLOBAL: J3.245J
